Ganglioside GM1alpha(d20:1(4E))
===============================

SwissLipids class SLM:000758521.
Synonyms: beta-D-galactosyl-(1->3)-[N-acetyl-alpha-neuraminosyl-(2->6)]-N-acetyl-beta-D-galactosaminyl-(1->4)-beta-D-galactosyl-(1->4)-beta-D-glucosyl-(1<->1')-ceramide(d20:1(4E))(1-)
Parent class: beta-D-galactosyl-(1->3)-[N-acetyl-alpha-neuraminosyl-(2->6)]-N-acetyl-beta-D-galactosaminyl-(1->4)-beta-D-galactosyl-(1->4)-beta-D-glucosyl-(11')-ceramide(1-)
Formula: C58H99N3O31R
SMILES: O[C@H]1[C@H]([C@H](O[C@H]([C@@H]1O)O[C@@H]2[C@H](O[C@@H](OC[C@@H]([C@@H](/C=C/CCCCCCCCCCCCCCC)O)NC(*)=O)[C@@H]([C@H]2O)O)CO)CO)O[C@H]3[C@@H]([C@H]([C@@H](O)[C@H](O3)CO[C@]4(O[C@]([C@@H]([C@H](C4)O)NC(C)=O)([C@@H]([C@H](O)CO)O)[H])C([O-])=O)O[C@H]5[C@@H]([C@@H](O)[C@H]([C@H](O5)CO)O)O)NC(C)=O
ChEBI: CHEBI:142056
Lipid structures in the class: 85